Frontonasal dysplasia
KEGG disease H00528
Category: Congenital malformation

Frontonasal dysplasia is a rare developmental field defect with separation or clefting of the central portion of the face. Its basic characteristics include hypertelorism, a broad nose, or complete midline splitting of the nose.

[Genes]
  (FND1) ALX3 (ALX homeobox 3)
  (FND2) ALX4 (ALX homeobox 4)
  (FND3) ALX1 (ALX homeobox 1)

[Subgroups]
  Frontorhiny

[Classification]
  Human diseases > Congenital malformations > Congenital malformations of the musculoskeletal system
  Human diseases in ICD-11 classification > 20 Developmental anomalies > Multiple developmental anomalies or syndromes > LD25  Syndromes with face or limb anomalies as a major feature

[Cross-references]
  ICD-11: LD25.3
  ICD-10: Q75.8
  MeSH: C538065
  OMIM: 136760 613451 613456

[References]
  Brugmann SA et al. Craniofacial ciliopathies: A new classification for craniofacial disorders. Am J Med Genet A 152A:2995-3006 (2010) doi:10.1002/ajmg.a.33727
  Allam KA et al. The spectrum of median craniofacial dysplasia. Plast Reconstr Surg 127:812-21 (2011) doi:10.1097/PRS.0b013e318200aa08
  Uz E et al. Disruption of ALX1 causes extreme microphthalmia and severe facial clefting: expanding the spectrum of autosomal-recessive ALX-related frontonasal dysplasia. Am J Hum Genet 86:789-96 (2010) doi:10.1016/j.ajhg.2010.04.002
  Twigg SR et al. Frontorhiny, a distinctive presentation of frontonasal dysplasia caused by recessive mutations in the ALX3 homeobox gene. Am J Hum Genet 84:698-705 (2009) doi:10.1016/j.ajhg.2009.04.009
  Kayserili H et al. ALX4 dysfunction disrupts craniofacial and epidermal development. Hum Mol Genet 18:4357-66 (2009) doi:10.1093/hmg/ddp391
